ZNF449: innate immunity interactions
Curated in InnateDB. Organism: Homo sapiens.

ZSCAN20 interacts with ZNF449 (physical association). anti tag coimmunoprecipitation, epithelial cell, embryonic kidney cell line, PMID 26186194